Pathway figure: Targeting Cell Death: Pyroptosis, Ferroptosis, Apoptosis and Necroptosis in Osteoarthritis
Paper: Targeting Cell Death: Pyroptosis, Ferroptosis, Apoptosis and Necroptosis in Osteoarthritis. Jian Yang, et al. Front Cell Dev Biol. 2021;9:789948. PMC8804296, F3
Automatic matches of the figure's words to Homo sapiens gene names (unchecked): BID, BAX, FADD
Automatic matches of the figure's words to Mus musculus gene names (unchecked): Fasl, Bid, Bax, Fadd

Caption: The relationship between apoptosis and osteoarthritis (OA). Apoptosis: Apoptosis is can be divided into extrinsic and intrinsic pathways. In the extrinsic pathway, death receptors (including Fas, TRAIL) are activated and bind to corresponding ligands (including FasL) in response to stimulation by risk factors for OA (including trauma, age, obesity, etc.) to form a multi-protein complex, also known as the DISC. Activation of Caspase-8 is mediated by FADD, and Caspase-8 further activates Caspase-3 to propagate apoptotic signals. In the intrinsic pathway, intracellular damage, DNA damage and endoplasmic reticulum stress lead to activation mainly in the mitochondria and endoplasmic reticulum BCL2 protein family members (including Bid, Bax, and Bak). Bcl2 protein family members can activate cytochrome c which can further activate apoptosis protease activating factor-1 (APAF-1) and caspase-9. Activated caspase-9 further activates caspases-3 and -7 which in turn activate caspases-2,-6,-8,-10 to create a positive feedback loop that amplifies the apoptotic signal and induces apoptosis.
